References for The 2-Keto-3-Deoxygluconate Transporter (KdgT) Family (TC 2.A.10)
============================================================

Allen, C., S. Reverchon, and J. Robert-Baudouy. (1989). Nucleotide sequence of the Erwinia chrysanthemi gene encoding 2-keto-3-deoxygluconate permease. Gene 83: 233-241.
Condemine, G. and J. Robert-Baudouy. (1987). 2-keto-3-deoxygluconate transport system in Erwinia chrysanthemi. J. Bacteriol. 169: 1972-1978.
Luoto, H.H., E. Nordbo, A.M. Malinen, A.A. Baykov, and R. Lahti. (2015). Evolutionarily divergent, Na+-regulated H+-transporting membrane-bound pyrophosphatases. Biochem. J. 467: 281-291.
Mesbahi-Vasey, S., L. Veras, M. Yonkunas, J.W. Johnson, and M.G. Kurnikova. (2017). All atom NMDA receptor transmembrane domain model development and simulations in lipid bilayers and water. PLoS One 12: e0177686.
Pujic, P., R. Dervyn, A. Sorokin, and S.D. Ehrlich. (1998). The kdgRKAT operon of Bacillus subtilis: detection of the transcript and regulation by the kdgR and ccpA genes. Microbiology 144(Pt11): 3111-3118.